3-Ethylcatechol + Oxygen <=> 2-Hydroxy-6-oxo-octa-2,4-dienoate + H+
KEGG reaction R05416

Equation:
3-Ethylcatechol + Oxygen <=> 2-Hydroxy-6-oxo-octa-2,4-dienoate + H+

Compounds:
- Oxygen (C00007, O2)
- H+ (C00080, H)
- 3-Ethylcatechol (C06728, C8H10O2)
- 2-Hydroxy-6-oxo-octa-2,4-dienoate (C07123, C8H10O4)

Substrate-product pairs:
- 3-Ethylcatechol / 2-Hydroxy-6-oxo-octa-2,4-dienoate (RC01140)

Pathways:
- Ethylbenzene degradation (map00642)
- Metabolic pathways (map01100)
- Microbial metabolism in diverse environments (map01120)
- Degradation of aromatic compounds (map01220)

Enzymes:
- (EC 1.13.11.-)

Orthologs:
- 2,3-dihydroxyethylbenzene 1,2-dioxygenase (etbC, K14751)

Comment:
- 2,3-dihydroxy-ethylbenzene 1,2-dioxygenase
